Purine and Pyrimidine Biosynthesis in Saccharomyces cerevisiae
Subsystem of Szappanos2011_GeneticInteractionNetwork_YeastMetabolism (BioModels MODEL1107190000), a genome-scale metabolic model of Saccharomyces cerevisiae. It holds 52 reactions and 49 genes.

reaction | equation | compartment | EC | gene rule | PMID
adenylate cyclase | ATP -> cAMP + Diphosphate | cytosol | 4.6.1.1 | CYR1 [YJL005W] | -
3 5 cyclic nucleotide phosphodiesterase | cAMP + H2O -> AMP + H | cytosol | 3.1.4.17 | PDE2 [YOR360C] or PDE1 [YGL248W] | -
Adenosine monophosphate deaminase | AMP + H + H2O -> IMP + Ammonium | cytosol | 3.5.4.17, 3.5.4.6 | AMD1 [YML035C] | -
adenylosuccinate synthase | L Aspartate + GTP + IMP -> N6 1 2 Dicarboxyethyl AMP + GDP + 2 H + Phosphate | cytosol | 6.3.4.4 | ADE12 [YNL220W] | -
adenylsuccinate lyase | N6 1 2 Dicarboxyethyl AMP <-> AMP + Fumarate | cytosol | 4.3.2.2 | ADE13 [YLR359W] | -
adenylosuccinate lyase | S 2 5 Amino 1 5 phospho D ribosyl imidazole 4 carboxamidosuccinate <-> 5 Amino 1 5 Phospho D ribosyl imidazole 4 carboxamide + Fumarate | cytosol | 4.3.2.2 | ADE13 [YLR359W] | -
phosphoribosylaminoimidazolecarboxamide formyltransferase | 10 Formyltetrahydrofolate + 5 Amino 1 5 Phospho D ribosyl imidazole 4 carboxamide <-> 5 Formamido 1 5 phospho D ribosyl imidazole 4 carboxamide + 5 6 7 8 Tetrahydrofolate | cytosol | 2.1.2.3 | ADE16 [YLR028C] or ADE17 [YMR120C] | -
IMP cyclohydrolase | H2O + IMP <-> 5 Formamido 1 5 phospho D ribosyl imidazole 4 carboxamide | cytosol | 3.5.4.10 | ADE16 [YLR028C] or ADE17 [YMR120C] | -
Fumarate dependent DHORD | S Dihydroorotate + Fumarate -> Orotate + Succinate | cytosol | 1.3.98.1 | URA1 [YKL216W] | -
orotate phosphoribosyltransferase | Orotidine 5 phosphate + Diphosphate <-> Orotate + 5 Phospho alpha D ribose 1 diphosphate | cytosol | 2.4.2.10 | URA5 [YML106W] or URA10 [YMR271C] | -
glutamine phosphoribosyldiphosphate amidotransferase | L Glutamine + H2O + 5 Phospho alpha D ribose 1 diphosphate -> L Glutamate + Diphosphate + 5 Phospho beta D ribosylamine | cytosol | 2.4.2.14 | ADE4 [YMR300C] | -
phosphoribosylglycinamide synthase | ATP + Glycine + 5 Phospho beta D ribosylamine <-> ADP + N1 5 Phospho D ribosyl glycinamide + H + Phosphate | cytosol | 6.3.4.13 | ADE57 [YGL234W] | -
phosphoribosylglycinamide formyltransferase irreversible | 10 Formyltetrahydrofolate + N1 5 Phospho D ribosyl glycinamide -> N2 Formyl N1 5 phospho D ribosyl glycinamide + H + 5 6 7 8 Tetrahydrofolate | cytosol | 2.1.2.2 | ADE8 [YDR408C] | -
phosphoribosylformylglycinamidine synthase | ATP + N2 Formyl N1 5 phospho D ribosyl glycinamide + L Glutamine + H2O -> ADP + 2 Formamido N1 5 phospho D ribosyl acetamidine + L Glutamate + H + Phosphate | cytosol | 6.3.5.3 | ADE6 [YGR061C] | -
phosphoribosylaminoimidazole synthase | ATP + 2 Formamido N1 5 phospho D ribosyl acetamidine -> ADP + 5 amino 1 5 phospho D ribosyl imidazole + 2 H + Phosphate | cytosol | 6.3.3.1 | ADE57 [YGL234W] | -
phosphoribosylaminoimidazole carboxylase | 5 amino 1 5 phospho D ribosyl imidazole + CO2 <-> 5 amino 1 5 phospho D ribosyl imidazole 4 carboxylate + H | cytosol | 4.1.1.21 | ADE2 [YOR128C] | -
phosphoribosylaminoimidazolesuccinocarboxamide synthase | 5 amino 1 5 phospho D ribosyl imidazole 4 carboxylate + L Aspartate + ATP <-> S 2 5 Amino 1 5 phospho D ribosyl imidazole 4 carboxamidosuccinate + ADP + H + Phosphate | cytosol | 6.3.2.6 | ADE1 [YAR015W] | -
uracil phosphoribosyltransferase | 5 Phospho alpha D ribose 1 diphosphate + Uracil -> Diphosphate + UMP | cytosol | 2.4.2.9 | FUR1 [YHR128W] | -
IMP dehydrogenase | H2O + IMP + NAD+ -> H + Nicotinamide adenine dinucleotide reduced + Xanthosine 5 phosphate | cytosol | 1.1.1.205 | IMD2 [YHR216W] or IMD3 [YLR432W] or YAR075W or IMD4 [YML056C] or YAR073W | -
GMP synthase | ATP + L Glutamine + H2O + Xanthosine 5 phosphate -> AMP + L Glutamate + GMP + 2 H + Diphosphate | cytosol | 6.3.5.2 | GUA1 [YMR217W] | -
guanylate kinase GMPATP | ATP + GMP <-> ADP + GDP | cytosol | 2.7.4.8 | GUK1 [YDR454C] | -
guanylate kinase GMPdATP | dATP + GMP <-> dADP + GDP | cytosol | 2.7.4.8 | GUK1 [YDR454C] | -
aspartate carbamoyltransferase | L Aspartate + Carbamoyl phosphate -> N Carbamoyl L aspartate + H + Phosphate | cytosol | 2.1.3.2 | URA2 [YJL130C] | -
dihydroorotase | S Dihydroorotate + H2O <-> N Carbamoyl L aspartate + H | cytosol | 3.5.2.3 | URA4 [YLR420W] or URA2 [YJL130C] | -
ATP adenylyltransferase | ADP + ATP + H -> P1 P4 Bis 5 adenosyl tetraphosphate + Phosphate | cytosol | 2.7.7.53 | APA2 [YDR530C] | -
Ap4A hydrolase reversible | P1 P4 Bis 5 adenosyl tetraphosphate + H2O <-> 2 ADP + 2 H | cytosol | 3.6.1.41 | HNT2 [YDR305C] | -
ATP adenylyltransferase | ADP + GTP + H -> P1 5 adenosyl P4 5 guanosyl tetraphosphate + Phosphate | cytosol | 2.7.7.53 | APA1 [YCL050C] | -
ATP adenylyltransferase | GDP + GTP + H -> P1 P4 Bis 5 guanosyl tetraphosphate + Phosphate | cytosol | 2.7.7.53 | APA1 [YCL050C] | -
Cytosine deaminase | Cytosine + H + H2O -> Ammonium + Uracil | cytosol | 3.5.4.1 | FCY1 [YPR062W] | -
deoxyuridine phosphorylase | Deoxyuridine + Phosphate <-> 2 Deoxy D ribose 1 phosphate + Uracil | cytosol | 2.4.2.1, 2.4.2.2, 2.4.2.3 | PNP1 [YLR209C] | -
thymidine phosphorylase | Phosphate + Thymidine <-> 2 Deoxy D ribose 1 phosphate + Thymine | cytosol | 2.4.2.4 | PNP1 [YLR209C] | -
yUMP synthetase | alpha D Ribose 5 phosphate + Uracil <-> H2O + Pseudouridine 5 phosphate | cytosol | 4.2.1.70 | DEG1 [YFL001W] or PUS1 [YPL212C] or PUS2 [YGL063W] or PUS4 [YNL292W] | -
CTP synthase NH3 | ATP + Ammonium + UTP -> ADP + CTP + 2 H + Phosphate | cytosol | 6.3.4.2 | URA7 [YBL039C] or URA8 [YJR103W] | -
CTP synthase glutamine | ATP + L Glutamine + H2O + UTP -> ADP + CTP + L Glutamate + 2 H + Phosphate | cytosol | 6.3.4.2 | URA7 [YBL039C] or URA8 [YJR103W] | -
cytidine deaminase | Cytidine + H + H2O -> Ammonium + Uridine | cytosol | 3.5.4.5 | CDD1 [YLR245C] | -
uridine kinase ATPUridine | ATP + Uridine -> ADP + H + UMP | cytosol | 2.7.1.48 | URK1 [YNR012W] | -
uridine kinase GTPUridine | GTP + Uridine -> GDP + H + UMP | cytosol | 2.7.1.48 | URK1 [YNR012W] | -
dCMP deaminase | dCMP + H + H2O <-> dUMP + Ammonium | cytosol | 3.5.4.12 | DCD1 [YHR144C] | -
thymidylate synthase | dUMP + 5 10 Methylenetetrahydrofolate -> 7 8 Dihydrofolate + dTMP | cytosol | 2.1.1.45 | CDC21 [YOR074C] | -
deoxyguanylate kinase dGMPATP | ATP + dGMP <-> ADP + dGDP | cytosol | 2.7.4.8 | GUK1 [YDR454C] | -
dihydoorotic acid ubiquinone 6 irreversible | S Dihydroorotate [cytosol] + Ubiquinone 6 [mitochondria] -> Orotate [cytosol] + Ubiquinol 6 [mitochondria] | several | 1.3.3.1 | URA1 [YKL216W] | -
dihydoorotic acid dehydrogenase irreversible | S Dihydroorotate + O2 -> Hydrogen peroxide + Orotate | cytosol | 1.3.3.1 | URA1 [YKL216W] | -
deoxyuridine kinase ATPDeoxyuridine | ATP + Deoxyuridine -> ADP + dUMP + H | cytosol | 2.7.1.145, 2.7.1.21 | - | -
dUTP diphosphatase | dUTP + H2O -> dUMP + H + Diphosphate | cytosol | 3.6.1.23 | DUT1 [YBR252W] | -
orotidine 5 phosphate decarboxylase | H + Orotidine 5 phosphate -> CO2 + UMP | cytosol | 4.1.1.23 | URA3 [YEL021W] | -
3 5 cyclic nucleotide phosphodiesterase | 3 5 Cyclic dAMP + H2O -> dAMP + H | cytosol | 3.1.4.17 | PDE2 [YOR360C] | -
3 5 cyclic nucleotide phosphodiesterase | 3 5 Cyclic IMP + H2O -> H + IMP | cytosol | 3.1.4.17 | PDE2 [YOR360C] | -
3 5 cyclic nucleotide phosphodiesterase | 3 5 Cyclic GMP + H2O -> GMP + H | cytosol | 3.1.4.17 | PDE2 [YOR360C] | -
3 5 cyclic nucleotide phosphodiesterase | 3 5 Cyclic CMP + H2O -> CMP + H | cytosol | 3.1.4.17 | PDE2 [YOR360C] | -
thymidine kinase ATPthymidine | ATP + Thymidine -> ADP + dTMP + H | cytosol | 2.7.1.21 | - | -
thioredoxin reductase NADPH | H + Nicotinamide adenine dinucleotide phosphate reduced + Oxidized thioredoxin -> NADP+ + Reduced thioredoxin | cytosol | 1.8.1.9 | (TRR1 [YDR353W] and TRR1 [YDR353W]) or TRX1 [YLR043C] or (TRR1 [YDR353W] and TRX2 [YGR209C]) | -
thioredoxin reductase NADPH | H + Nicotinamide adenine dinucleotide phosphate reduced + Oxidized thioredoxin -> NADP+ + Reduced thioredoxin | mitochondria | 1.8.1.9 | TRR2 [YHR106W] and TRX3 [YCR083W] | -